Organism: Homo sapiens

Regulation collected from pathway and interaction resources:
- Signalling regulators without a cited paper, each inhibits [this gene product]: ATXN1L [KEGG]
- STAT6 (Signal transducer and activator of transcription 6) regulates transcription of [this gene product] [PAZAR; PMID 21828071]
- Binding partners, no direction known: KRT31 [HuRI, IntAct; PMID 25416956, 32296183]; KRTAP10-7 [HuRI, IntAct; PMID 25416956, 32296183]; KRTAP10-8 [HuRI, IntAct; PMID 25416956, 32296183]; KRTAP5-9 [HuRI, IntAct; PMID 25416956, 32296183]; KRTAP9-2 [HuRI, IntAct; PMID 25416956, 32296183]; MDFI [HuRI, IntAct; PMID 21516116, 25416956, 32296183]; RGS20 [HuRI, IntAct; PMID 25416956, 32296183]

Intercellular roles and location: intracellular, transmembrane, transmembrane predicted

Target: PTPMT1
Identifier: Q8WUK0
Protein name: Phosphatidylglycerophosphatase and protein-tyrosine phosphatase 1